MNXR94895: 3-Hydroxy-L-kynurenine:2-oxoglutarate aminotransferase

Reaction: 2-oxoglutarate + 3-hydroxy-L-kynurenine = 4-(2-Amino-3-hydroxyphenyl)-2,4-dioxobutanoate + L-glutamate
Not balanced or not checked.
Compounds:
- 2-oxoglutarate (MNXM1368744; chebi:16810), C5H4O5, charge -2, SMILES O=C([O-])CCC(=O)C(=O)[O-]
- 3-hydroxy-L-kynurenine (MNXM728564; chebi:58125), C10H12N2O4, charge 0, SMILES NC1=C(O)C=CC=C1C(=O)C[C@H]([NH3+])C(=O)[O-]
- 4-(2-Amino-3-hydroxyphenyl)-2,4-dioxobutanoate (MNXM163203; biggM:42A3HP24DB)
- L-glutamate (MNXM741173; chebi:29985), C5H8NO4, charge -1, SMILES [NH3+][C@@H](CCC(=O)[O-])C(=O)[O-]
EC numbers: 2.6.1.7 (kynurenine--oxoglutarate transaminase)

The same reaction in each source database:
- BiGG 3HKYNAKGAT (3-Hydroxy-L-kynurenine:2-oxoglutarate aminotransferase): L-Glutamate + 4-(2-Amino-3-hydroxyphenyl)-2,4-dioxobutanoate = 2-Oxoglutarate + 3 Hydroxy L kynurenine C10H12N2O4
- BiGG 3HKYNAKGATm (3-Hydroxy-L-kynurenine:2-oxoglutarate aminotransferase): L-Glutamate + 4-(2-Amino-3-hydroxyphenyl)-2,4-dioxobutanoate = 2-Oxoglutarate + 3 Hydroxy L kynurenine C10H12N2O4
